Relations between molecules in a Homo sapiens pathway from PathBank.
The pairs below are inferred automatically from reactions and complexes. Any citations are for those, not for the pair itself.

- ATP is used to produce adenosine 5'-monophosphate, diphosphate(4-).

Genes (0): 
Small molecules (3): ATP; adenosine 5'-monophosphate; diphosphate(4-)

Pathway: Stavudine Action Pathway